Caption: Pathological implications of autosomal dominant Parkinson's disease (PD) genes in mitochondrial dysfunction and neurodegeneration. The pathogenic mutations of α-synuclein (α-syn), impairments in the antioxidant and protein degradation machineries, as well as mitochondrial dysfunction that may occur with aging, all favor the aberrant aggregation of α-syn, a pathway clearly linked to neurodegeneration. Evidence from cell and animal models also suggests that α-syn aggregation can elicit mitochondrial damage, therefore providing a feed-forward loop that ultimately leads to cellular damage. Monomeric α-syn may also influence mitochondrial activity and dynamics. Leucine-rich repeat kinase 2 (LRRK2) pathogenic mutations also cause neurodegeneration. LRRK2 is associated with the mitochondrial outer membrane but the function of LRRK2 in relation to mitochondria is presently unclear.
Paper: Mitochondrial Dysfunction in Genetic Animal Models of Parkinson's Disease. Alzbeta Trancikova, et al. Antioxid Redox Signal. 2012 May 1;16(9):896-919. PMC3292748, F1
Pathway figure: Pathological implications of autosomal dominant Parkinson's disease (PD) genes in mitochondrial dysfunction and neurodegeneration
